# Fzd4
Organism: Mus musculus
Protein name: Frizzled-4

Ligands in cell-cell communication lists:
Wnt5a (Protein Wnt-5a): listed by Baccin 2020, Cain 2020, CellChatDB v2, CellTalkDB, ConnectomeDB2025, LIANA mouse consensus, NicheNet v1, OmniPath ligrecextra, Skelly 2018; ncWNT signalling; secreted signaling; KEGG: mmu04310; stimulation; Cytokine; secreted ligand; curators' verdict: correct; PMID 25424568, 10990458, 25605717, 27458145, 28546512, 16602827, 23331499
Ndp (Norrin): listed by Baccin 2020, Cain 2020, ConnectomeDB2025, LIANA mouse consensus, NicheNet v1, OmniPath ligrecextra, Skelly 2018, Yuzwa 2016; stimulation; Cytokine; ecm ligand; curators' verdict: not expressed; PMID 15035989, 24186977, 23180781, 26158506, 21856951, 17955262, 20427659, 19837033
Myoc (Myocilin): listed by Baccin 2020, Cain 2020, ConnectomeDB2025, LIANA mouse consensus, OmniPath ligrecextra, Skelly 2018; inferred from the human pair; ecm ligand; curators' verdict: correct; PMID 19188438
Wnt11 (Protein Wnt-11): listed by CellChatDB v2, LIANA mouse consensus, OmniPath ligrecextra, Yuzwa 2016; ncWNT signalling; secreted signaling; KEGG: mmu04310; stimulation
Wnt5b (Protein Wnt-5b): listed by CellChatDB v2, ConnectomeDB2025, LIANA mouse consensus, OmniPath ligrecextra; ncWNT signalling; secreted signaling; KEGG: mmu04310; stimulation; PMID 25605717
Wnt2 (Protein Wnt-2): listed by CellTalkDB, ConnectomeDB2025, NicheNet v1; inferred from the human pair; predicted; PMID 24032637, 18302287
Wnt3a (Protein Wnt-3a): listed by CellTalkDB, ConnectomeDB2025, NicheNet v1; predicted; PMID 25605717, 27458145, 28733458, 30304675
Wnt7a (Protein Wnt-7a): listed by CellTalkDB, ConnectomeDB2025, NicheNet v1; inferred from the human pair; predicted; PMID 25373781, 30478038, 27458145, 30304675
Wnt7b (Protein Wnt-7b): listed by CellTalkDB, ConnectomeDB2025, NicheNet v1; inferred from the human pair; predicted; PMID 24032637, 28733458
Wnt1 (Proto-oncogene Wnt-1): listed by ConnectomeDB2025, NicheNet v1; inferred from the human pair; predicted; PMID 28733458
Wnt10b (Protein Wnt-10b): listed by CellTalkDB, ConnectomeDB2025; inferred from the human pair; PMID 27458145
Wnt2b (Protein Wnt-2b): listed by CellTalkDB, ConnectomeDB2025; PMID 24032637, 21856951, 31359032
Wnt3 (Proto-oncogene Wnt-3): listed by ConnectomeDB2025, NicheNet v1; inferred from the human pair; predicted; PMID 28733458
Wnt4 (Protein Wnt-4): listed by CellTalkDB, ConnectomeDB2025; PMID 24269653, 19875303, 25605717
Wnt8a (Protein Wnt-8a): listed by CellTalkDB, ConnectomeDB2025; inferred from the human pair; PMID 17158104, 28733458
Wnt9a (Protein Wnt-9a): listed by CellTalkDB, ConnectomeDB2025; inferred from the human pair; PMID 18513713, 28733458
Apob (Apolipoprotein B-100): listed by NicheNet v1; predicted
Avp (Vasopressin-neurophysin 2-copeptin): listed by NicheNet v1; predicted
Egf (Pro-epidermal growth factor): listed by NicheNet v1; predicted
Fstl1 (Follistatin-related protein 1): listed by ConnectomeDB2025; inferred from the human pair; PMID 35525270
Ror1 (Inactive tyrosine-protein kinase transmembrane receptor ROR1): listed by OmniPath ligrecextra; stimulation
Ror2 (Tyrosine-protein kinase transmembrane receptor ROR2): listed by OmniPath ligrecextra; stimulation
Ryk (Inactive tyrosine-protein kinase RYK): listed by OmniPath ligrecextra; stimulation
Trf: listed by NicheNet v1; predicted
Tsku (Tsukushi): listed by ConnectomeDB2025; PMID 21856951
Wnt6 (Protein Wnt-6): listed by ConnectomeDB2025; inferred from the human pair; PMID 31618077
Wnt8b (Protein Wnt-8b): listed by ConnectomeDB2025; inferred from the human pair; PMID 28733458
Wnt9b (Protein Wnt-9b): listed by ConnectomeDB2025; inferred from the human pair; PMID 28733458